Reaction: diphosphate + dolabradiene = ent-copalyl diphosphate
Mass and charge balanced.
Compounds:
- diphosphate (MNXM11; chebi:33019), HO7P2, charge -3, SMILES [H]OP(=O)([O-])OP(=O)([O-])[O-]
- dolabradiene (MNXM746535; chebi:141822), C20H32, charge 0, SMILES C=C[C@@]1(C)CC[C@]2(C)[C@H](CC[C@]3(C)C(=C)CCC[C@@H]23)C1
- ent-copalyl diphosphate (MNXM720; chebi:58553), C20H33O7P2, charge -3, SMILES C=C1CC[C@@H]2C(C)(C)CCC[C@@]2(C)[C@@H]1CC/C(C)=C/COP(=O)([O-])OP(=O)([O-])[O-]

The same reaction in each source database:
- KEGG: ent-Copalyl diphosphate <=> Dolabradiene + Diphosphate
- MetaCyc: (-)-ent-copalyl diphosphate => dolabradiene + diphosphate
- Rhea: ent-copalyl diphosphate = dolabradiene + diphosphate
- ModelSEED: Copalyl diphosphate = PPi + H+ + (4aS,4bR,7S,8aR,10aS)-7-ethenyl-4b,7,10a-trimethyl-1-methylidene-decahydrophenanthrene

Names: ent-copalyl-diphosphate diphosphate-lyase (dolabradiene-forming); dolabradiene synthase
EC numbers: 4.2.3.196 (dolabradiene synthase); 4.2.3.fr
Source identifiers: KEGG R12258, MetaCyc RXN-19635, Rhea 58160, ModelSEED rxn48308
MetaNetX MNXR171053
